docosahexaenoate biosynthesis I (lower eukaryotes) (MetaCyc pathway)

8 reactions in ModelSEED biochemistry, ordered through shared intermediates.

1. O2 + Docosapentaenoic acid + Donor-H2 <=> 2 H2O + H+ + Docosahexaenoic acid + Acceptor
  RXN-12797.c, rxn23189
2. CoA + CPD-17282 <=> H+ + RH + eicosapentaenoyl CoA
  unnamed reaction, rxn42041
3. H+ + Malonyl-CoA + eicosapentaenoyl CoA <=> CoA + CO2 + 3-oxo-docosapentaenoyl-CoA
  RXN-13442.c, rxn28223
4. H+ + NADH-P-OR-NOP + 3-oxo-docosapentaenoyl-CoA <=> NAD-P-OR-NOP + 3-hydroxy-docosapentaenoyl-CoA
  RXN-13443.c, rxn28224; EC 1.1.1.100
5. 3-hydroxy-docosapentaenoyl-CoA <=> H2O + docosapentaenoyl-2-enoyl-CoA
  RXN-13444.c, rxn28227; EC 4.2.1.-; dG'0 0.6 +/- 0.4 kcal/mol (eQuilibrator)
6. Donor-H2 + docosapentaenoyl-2-enoyl-CoA <=> (7Z,10Z,13Z,16Z,19Z)-Docosapentaenoyl-CoA + Acceptor
  unnamed reaction, rxn46338
7. H+ + RH + (7Z,10Z,13Z,16Z,19Z)-Docosapentaenoyl-CoA <=> CoA + CPD-17354
  unnamed reaction, rxn46458
8. O2 + 2 H+ + 2 FERROCYTOCHROME-B5 + CPD-17354 <=> 2 H2O + 2 FERRICYTOCHROME-B5 + CPD-17355
  unnamed reaction, rxn42914

Classes: Docosahexaenoate Biosynthesis; Polyunsaturated Fatty Acid Biosynthesis; Unsaturated Fatty Acid Biosynthesis; Fatty Acid Biosynthesis; Fatty Acid and Lipid Biosynthesis